MNXR135849: Lysophospholipase L1 (2-acylglycerophosphoethanolamine, n-C14:1) (periplasm)

Reaction: 1-Acyl-sn-glycero-3-phosphoethanolamine tetradec-7-enoyl + H2O = sn-glycero-3-phosphoethanolamine + tetradecenoic acid
Not balanced or not checked.
EC numbers: 3.1.1.5 (lysophospholipase)

The same reaction in each source database:
- ModelSEED rxn08805 (Lysophospholipase L1 (2-acylglycerophosphoethanolamine, n-C14:1) (periplasm); LPLIPAL1E141pp; Lysophospholipase L1 (2-acylglycerophosphoethanolamine, n-C14:1)): H2O + 1-Acyl-sn-glycero-3-phosphoethanolamine tetradec-7-enoyl = H+ + Glycerophosphoethanolamine + tetradecenoate
